Drug: Adomiparin (USAN)
KEGG drug D07510
Also called: Semuloparin (USAN); Heparin (BAN); Enoxaparin; Bemiparin; Parnaparin; Nadroparin

[Properties]
  Formula: (C26H40N2O36S5)n

[Efficacy]
  Anticoagulant, Antithrombin III activator, Platelet aggregation inhibitor

[Targets]
  SERPINC1 (AT3)

[Pathways of the targets]
  Complement and coagulation cascades (hsa04610)

[Class]
  Blood modifier agent
  DG01950  Antithrombotic agent
  DG01709  Heparin anticoagulant

[Classification]
  Anatomical Therapeutic Chemical (ATC) classification > B BLOOD AND BLOOD FORMING ORGANS > B01 ANTITHROMBOTIC AGENTS > B01A ANTITHROMBOTIC AGENTS > B01AB Heparin group > B01AB01 Heparin
  Anatomical Therapeutic Chemical (ATC) classification > B BLOOD AND BLOOD FORMING ORGANS > B01 ANTITHROMBOTIC AGENTS > B01A ANTITHROMBOTIC AGENTS > B01AB Heparin group > B01AB12 Bemiparin
  Anatomical Therapeutic Chemical (ATC) classification > C CARDIOVASCULAR SYSTEM > C05 VASOPROTECTIVES > C05B ANTIVARICOSE THERAPY > C05BA Heparins or heparinoids for topical use > C05BA03 Heparin
  Anatomical Therapeutic Chemical (ATC) classification > S SENSORY ORGANS > S01 OPHTHALMOLOGICALS > S01X OTHER OPHTHALMOLOGICALS > S01XA Other ophthalmologicals > S01XA14 Heparin
  Drug groups > Blood modifier agent > DG01950  Antithrombotic agent > DG01709  Heparin anticoagulant > DG00150  Heparin
  Target-based classification of drugs > Peptidases and inhibitors > Peptidase inhibitors > Serpin family > SERPINC1 (AT3)

[Comment]
  Low molecular weight heparin (LMWH)
  Same as: C00374
  ATC code: B01AB01 B01AB12 C05BA03 S01XA14
  Chemical structure group: DG00150
  Product (DG00150): D02112<JP/US> D04427<JP> D03674<JP/US> D04977<JP> D03353<JP/US>

[Cross-references]
  CAS: 9005-49-6
  PubChem: 96024437
  NIKKAJI: J293.322E
